Organism: Staphylococcus epidermidis (strain ATCC 12228 / FDA PCI 1200)

Member: S-adenosylmethionine:tRNA ribosyltransferase-isomerase, gene queA (SE_1323), UniProt Q8CS92, EC 2.4.99.17
  7-aminomethyl-7-carbaguanosine(34) in tRNA + S-adenosyl-L-methionine = epoxyqueuosine(34) in tRNA + adenine + L-methionine + 2 H(+) [RHEA:32155]
  Location: Cytoplasm
  Function: Transfers and isomerizes the ribose moiety from AdoMet to the 7-aminomethyl group of 7-deazaguanine (preQ1-tRNA) to give epoxyqueuosine (oQ-tRNA).
  Evidence for the pathway: by sequence model
Member: NADPH-dependent 7-cyano-7-deazaguanine reductase, gene queF (SE_0510), UniProt Q8CTG5, EC 1.7.1.13
  7-aminomethyl-7-carbaguanine + 2 NADP(+) = 7-cyano-7-carbaguanine + 2 NADPH + 3 H(+) [RHEA:13409]
  Location: Cytoplasm
  Function: Catalyzes the NADPH-dependent reduction of 7-cyano-7-deazaguanine (preQ0) to 7-aminomethyl-7-deazaguanine (preQ1).
  Evidence for the pathway: by sequence model
Member: Epoxyqueuosine reductase QueH, gene queH (SE_2135), UniProt A0A0H2VKG8, EC 1.17.99.6
  epoxyqueuosine(34) in tRNA + AH2 = queuosine(34) in tRNA + A + H2O [RHEA:32159] PMID:28128549
  Evidence for the pathway: curator inference (PMID:28128549)
Member: Queuine tRNA-ribosyltransferase, gene tgt (SE_1322), UniProt Q8CML7, EC 2.4.2.29
  7-aminomethyl-7-carbaguanine + guanosine(34) in tRNA = 7-aminomethyl-7-carbaguanosine(34) in tRNA + guanine [RHEA:24104]
  Cofactors: Zn(2+)
  Function: Catalyzes the base-exchange of a guanine (G) residue with the queuine precursor 7-aminomethyl-7-deazaguanine (PreQ1) at position 34 (anticodon wobble position) in tRNAs with GU(N) anticodons (tRNA-Asp, -Asn, -His and -Tyr). Catalysis occurs through a double-displacement mechanism. The nucleophile active site attacks the C1' of nucleotide 34 to detach the guanine base from the RNA, forming a covalent enzyme-RNA intermediate. The proton acceptor active site deprotonates the incoming PreQ1, allowing a nucleophilic attack on the C1' of the ribose to form the product. After dissociation, two additional enzymatic reactions on the tRNA convert PreQ1 to queuine (Q), resulting in the hypermodified nucleoside queuosine (7-(((4,5-cis-dihydroxy-2-cyclopenten-1-yl)amino)methyl)-7-deazaguanosine).
  Evidence for the pathway: by sequence model

Pathway: tRNA-queuosine biosynthesis (trna modification) in Staphylococcus epidermidis (strain ATCC 12228 / FDA PCI 1200).
